KIC1 (SGD:S000001144)
GO-CAM causal activity model. Organism: Saccharomyces cerevisiae S288C.

Annotated activities:
- KIC1 acts in fungal-type cell wall organization [mutant phenotype: PMID 12480907]
- KIC1 acts in budding cell apical bud growth [mutant phenotype: PMID 12972564]
- KIC1 has protein kinase activity [direct assay: PMID 9813095]
Other statements:
- KIC1 (located in cellular bud) [direct assay: PMID 12972564]
- KIC1 (located in cytoplasm) [high throughput direct assay: PMID 14562095]
- KIC1 (located in incipient cellular bud site) [direct assay: PMID 12972564]
- KIC1 (located in mating projection tip) [direct assay: PMID 12972564]